# OTOP1
Organism: Homo sapiens
Identifier: Q7RTM1
Protein name: Proton channel OTOP1

Regulation collected from pathway and interaction resources:
E2F4 (Transcription factor E2F4) regulates transcription of OTOP1 [HTRIdb; PMID 17531812]

Intercellular roles and location: cell surface, ion channel, plasma membrane, transmembrane, transporter